Organism: Homo sapiens

Components:
- SAP18 (Histone deacetylase complex subunit SAP18, UniProt O00422)
- RNPS1 (RNA-binding protein with serine-rich domain 1, UniProt Q15287)
- ACIN1 (Apoptotic chromatin condensation inducer in the nucleus, UniProt Q9UKV3)

hu.MAP: huMAP3_03253.1
Evidence: physical interaction evidence used in manual assertion (ECO:0000353); intact:EBI-15972689
References: PMID 29934576, PMID 12665594, PMID 22388736, PMID 28539829

Complex: ASAP splicing-associated complex
Complex Portal accession: CPX-2256
Also called: Apoptosis and splicing–associated protein complex

Binds RNA in a sequence-independent manner and is recruited to the exon junction complex prior to or during the splicing process where it appears to regulate the excision of specific introns. The related complexes ASAP and PSAP (CPX-2257) confer distinct alternative splicing regulatory activities to exon-junction complexes. Also may play a role in aspects of RNA metabolism involved in transcription, translation and nonsense-mediated mRNA decay. Promotes apoptosis and is disassembled after induction of apoptosis.

Gene Ontology: exon-exon junction complex binding (GO:1990448); pre-mRNA binding (GO:0036002); regulation of mRNA processing (GO:0050684); ASAP complex (GO:0061574); nucleus (GO:0005634); positive regulation of apoptotic process (GO:0043065)